Organism: Brucella abortus (strain S19)

Member: Phospho-N-acetylmuramoyl-pentapeptide-transferase, gene mraY (BAbS19_I13590), UniProt B2S6Q7, EC 2.7.8.13
  UDP-N-acetyl-alpha-D-muramoyl-L-alanyl-gamma-D-glutamyl-meso-2,6-diaminopimeloyl-D-alanyl-D-alanine + di-trans,octa-cis-undecaprenyl phosphate = di-trans,octa-cis-undecaprenyl diphospho-N-acetyl-alpha-D-muramoyl-L-alanyl-D-glutamyl-meso-2,6-diaminopimeloyl-D-alanyl-D-alanine + UMP [RHEA:28386]
  Cofactors: Mg(2+)
  Location: Cell inner membrane; Multi-pass membrane protein
  Evidence for the pathway: by sequence model
Member: UDP-N-acetylglucosamine 1-carboxyvinyltransferase, gene murA (BAbS19_I02620), UniProt B2S906, EC 2.5.1.7
  phosphoenolpyruvate + UDP-N-acetyl-alpha-D-glucosamine = UDP-N-acetyl-3-O-(1-carboxyvinyl)-alpha-D-glucosamine + phosphate [RHEA:18681]
  Location: Cytoplasm
  Function: Cell wall formation. Adds enolpyruvyl to UDP-N-acetylglucosamine.
  Evidence for the pathway: by sequence model
Member: UDP-N-acetylenolpyruvoylglucosamine reductase, gene murB (BAbS19_I13540), UniProt B2S6Q2, EC 1.3.1.98
  UDP-N-acetyl-alpha-D-muramate + NADP(+) = UDP-N-acetyl-3-O-(1-carboxyvinyl)-alpha-D-glucosamine + NADPH + H(+) [RHEA:12248]
  Cofactors: FAD
  Location: Cytoplasm
  Function: Cell wall formation.
  Evidence for the pathway: by sequence model
Member: UDP-N-acetylmuramate--L-alanine ligase, gene murC (BAbS19_I13550), UniProt B2S6Q3, EC 6.3.2.8
  UDP-N-acetyl-alpha-D-muramate + L-alanine + ATP = UDP-N-acetyl-alpha-D-muramoyl-L-alanine + ADP + phosphate + H(+) [RHEA:23372]
  Location: Cytoplasm
  Evidence for the pathway: by sequence model
Member: UDP-N-acetylglucosamine--N-acetylmuramyl-(pentapeptide) pyrophosphoryl-undecaprenol N-acetylglucosamine transferase, gene murG (BAbS19_I13560), UniProt B2S6Q4, EC 2.4.1.227
  di-trans,octa-cis-undecaprenyl diphospho-N-acetyl-alpha-D-muramoyl-L-alanyl-D-glutamyl-meso-2,6-diaminopimeloyl-D-alanyl-D-alanine + UDP-N-acetyl-alpha-D-glucosamine = di-trans,octa-cis-undecaprenyl diphospho-[N-acetyl-alpha-D-glucosaminyl-(1->4)]-N-acetyl-alpha-D-muramoyl-L-alanyl-D-glutamyl-meso-2,6-diaminopimeloyl-D-alanyl-D-alanine + UDP + H(+) [RHEA:31227]
  Location: Cell inner membrane; Peripheral membrane protein; Cytoplasmic side
  Function: Cell wall formation. Catalyzes the transfer of a GlcNAc subunit on undecaprenyl-pyrophosphoryl-MurNAc-pentapeptide (lipid intermediate I) to form undecaprenyl-pyrophosphoryl-MurNAc-(pentapeptide)GlcNAc (lipid intermediate II).
  Evidence for the pathway: by sequence model
Member: Glutamate racemase, gene murI (BAbS19_I11330), UniProt B2S641, EC 5.1.1.3
  L-glutamate = D-glutamate [RHEA:12813]
  Evidence for the pathway: by sequence model

Pathway: peptidoglycan biosynthesis (cell wall biogenesis) in Brucella abortus (strain S19).
